RHEA:63872: L-isoleucine 3(1)-dioxygenase

Enzyme classification: EC 1.14.11.74, L-isoleucine 3(1)-dioxygenase
Equation: L-isoleucine + 2-oxoglutarate + O2 = 3(1)-hydroxy-L-isoleucine + succinate + CO2
Left side:
- L-isoleucine [L-isoleucine zwitterion]: CHEBI:58045; formula C6H13NO2, charge 0; SMILES CC[C@H](C)[C@H]([NH3+])C(=O)[O-]
- 2-oxoglutarate [2-oxoglutarate(2−)]: CHEBI:16810; formula C5H4O5, charge -2; SMILES O=C([O-])CCC(=O)C(=O)[O-]
- O2 [dioxygen]: CHEBI:15379; formula O2, charge 0; SMILES O=O
Right side:
- 3(1)-hydroxy-L-isoleucine [31-hydroxy-L-isoleucine zwitterion]: CHEBI:149627; formula C6H13NO3, charge 0; SMILES CC[C@H](CO)[C@H]([NH3+])C(=O)[O-]
- succinate [succinate(2−)]: CHEBI:30031; formula C4H4O4, charge -2; SMILES O=C([O-])CCC(=O)[O-]
- CO2 [carbon dioxide]: CHEBI:16526; formula CO2, charge 0; SMILES O=C=O
Reaction SMILES (left to right): CC[C@H](C)[C@H]([NH3+])C(=O)[O-].O=C([O-])CCC(=O)C(=O)[O-].O=O>>CC[C@H](CO)[C@H]([NH3+])C(=O)[O-].O=C([O-])CCC(=O)[O-].O=C=O
Status: approved, chemically balanced.
Cross-references: MetaCyc RXN-21280

Enzymes curated in Swiss-Prot (1 proteins, 1 organisms):
- Pantoea ananatis (strain AJ13355): hilA, L-isoleucine 3(1)-dioxygenase (A0A0H3L1B8; physiological direction left-to-right; experimental; PMID:23554367)

Literature: PMID:23554367
